Octane (cpd00998) in ModelSEED biochemistry

formula C8H18, charge 0, mass 114.0; SMILES CCCCCCCC; InChIKey TVMXDCGIABBOFY-UHFFFAOYSA-N

Synonyms: CH3-[CH2]6-CH3; N-OCTANE; Oktan; n-Octane; n-Oktan; n-octane

KEGG C01387; MetaCyc CPD-148; ChEBI 17590

Formed in:
- Octane [outside] <=> Octane [inside] (rxn12402)
Consumed in:
- O2 + Octane + Reduced rubredoxin <=> H2O + 1-Octanol + Oxidized rubredoxin (rxn06268, EC 1.14.15.3)
- NADH + O2 + H+ + Octane => H2O + NAD + 1-Octanol (rxn12233)
- O2 + 2 H+ + Octane + Reduced-Rubredoxins <=> H2O + 1-Octanol + Oxidized-Rubredoxins (rxn19133, EC 1.14.15.3)
- O2 + 2 H+ + Octane + 2 Reduced-Rubredoxins <=> H2O + 1-Octanol + 2 Oxidized-Rubredoxins (rxn43397, EC 1.14.15.3)
- O2 + 2 H+ + Octane + 2 Reduced rubredoxin <=> H2O + 1-Octanol + 2 Oxidized rubredoxin (rxn49275)